MAGI2-AS3 (Homo sapiens): relations recorded in Comparative Toxicogenomics Database
This database curates links between chemicals and genes. Its gene-to-gene pairs are inferred by rule, often only because both genes are linked to the same chemical, so the cited papers may not show a direct effect.

MAGI2-AS3 has its expression controlled by NOG [PMID 27188386].
MAGI2-AS3 is affected by bisphenol F [PMID 31601247]; carbamazepine [PMID 25979313]; dorsomorphin [PMID 27188386]; doxorubicin [PMID 29803840]; formaldehyde [PMID 27905399]; fulvestrant [PMID 31601247]; mercury dibromide [PMID 26272509]; phenylmercury acetate [PMID 26272509, 27188386]; valproic acid [PMID 23179753, 24383497, 26272509, 27188386].